GalR - Alteromonadales
Alteromonadales, RegPrecise 3

Biological process: Galactose utilization
Effector: Galactose
Regulator family: LacI
Regulator type: Transcription factor
Regulation mode: repressor
Genomes: Pseudoalteromonas haloplanktis TAC125 (5 genes); Alteromonas macleodii 'Deep ecotype' (6 genes)
Most common sites: AAGGGTAAACGCTTACCCCG, CGGGGTAAGCGTTTACCCTT, TAGGGTAAACGTTTAACCCT, AACGGAAAACGTATAACCTC, TATGGTAAACGTTTACCCAA, GAGGTTATACGTTTTCCGTT

Regulated gene orthologs, most conserved first:
- galR (Transcriptional regulator for galactose utilization, LacI family): 2 of 2 genomes (PSHAa1771, MADE_00229)
- galT (Galactose-1-phosphate uridylyltransferase (EC 2.7.7.12)): 2 of 2 genomes (PSHAa1770, MADE_00231)
- galK (Galactokinase (EC 2.7.1.6)): 2 of 2 genomes (PSHAa1769, MADE_00232)
- galM (Aldose 1-epimerase (EC 5.1.3.3)): 2 of 2 genomes (PSHAa1767, MADE_00230)
- galP (Predicted sodium-dependent galactose transporter): 1 of 2 genomes (PSHAa1768)
- omp_Gal (Predicted galactose-specific outer membrane transporter, TonB-dependent): 1 of 2 genomes (MADE_00241)
- lacZ (Beta-galactosidase (EC 3.2.1.23)): 1 of 2 genomes (MADE_00239)
